Result of Reconstruct Pathway from the entire set of disease genes represented by KOs in the KEGG DISEASE database
KEGG Mapper for inferring cellular functions from protein sequences. Minoru Kanehisa, et al. Protein Sci. 2020 Jan;29(1):28-35. PMC6933857, F3

The result of Reconstruct Pathway from the entire set of disease genes represented by KOs in the KEGG DISEASE database. (a) the result page of mapping against KEGG modules, which shows that 40 complete modules are reconstructed. One of them is M00868 for heme biosynthesis, where all genes are associated with H01763 for porphyria. (b) the pathway module M00868 is shown in pink in the pathway map hsa00860 for porphyrin and chlorophyll metabolism. Eight genes in this module correspond to eight disease‐associated genes in H01763
